# ventricular tachycardia

Organism: Homo sapiens
Source: PhosphoSitePlus disease-associated sites

Proteins with increased modification (1):
- MAPK1 (mitogen-activated protein kinase 1): T190-p increased; PMID 19060905

Proteins with decreased modification (1):
- KCNH2 (potassium voltage-gated channel subfamily H member 2): S890-p decreased (phosphorylation of this site is decreased by T887H nsSNP  mutation in Kv11.1); PMID 22653970
